Organism: Aspergillus sp. ATCC 58397
EC: 1.14.-.-
Specific function: 2-oxoglutarate-dependent dioxygenase; part of the gene cluster that mediates the de novo generation of L-homotyrosine from acetyl-CoA and 4-hydroxyphenyl-pyruvate (PubMed:22998630). L-homotyrosine is a building block of echinocandin B, a fungal lipidated cyclic hexapeptide that acts as an antifungal agent (PubMed:22998630). L-homotyrosine 4-hydroxyphenyl-pyruvate first undergoes an aldol-type condensation by htyA with the C-2 of acetyl-CoA followed by the release of CoA to form 2-(4-hydroxybenzyl)-malate (PubMed:22998630). This is followed by isomerization of 2-(4-hydroxy-benzyl)-malate to 3-(4-hydroxybenzyl)-malate by htyD (PubMed:22998630). Thereafter, 3-(4-hydroxybenzyl)-malate undergoes decarboxylation and oxidation to form 2-oxo-4-(4-hydroxybenzyl)butanoic acid, coupled to reduction of NAD(+) to NADH by htyC (PubMed:22998630). The product then undergoes transamination catalyzed by htyB to form L-homotyrosine (PubMed:22998630).
Domains: 2OG-FeII_Oxy (PF03171), DIOX_N (PF14226)

Associated metabolites:
4-Hydroxybenzyl; Echinocandin B

Gene Ontology:
Molecular function: dioxygenase activity; metal ion binding

References:
PMID 22998630, PMID 29352089

Protein: 2-oxoglutarate-dependent dioxygenase htyE (gene HTYE, UniProt K0DZA0, HMDBP12308); also called L-homotyrosine biosynthetic cluster protein E